4-hydroxythreonine-4-phosphate dehydrogenase
KEGG ortholog K00097
Symbol: pdxA
EC: 1.1.1.262

## Reactions catalysed
O-Phospho-4-hydroxy-L-threonine + NAD+ <=> 2-Amino-3-oxo-4-phosphonooxybutyrate + NADH + H+ (R05681)
O-Phospho-4-hydroxy-L-threonine + NAD+ <=> 3-Amino-2-oxopropyl phosphate + NADH + H+ + CO2 (R05837)
2-Amino-3-oxo-4-phosphonooxybutyrate <=> 3-Amino-2-oxopropyl phosphate + CO2 (R07406)

## Pathways
Vitamin B6 metabolism (map00750)
Metabolic pathways (map01100)
Biosynthesis of cofactors (map01240)

## Modules
Pyridoxal phosphate biosynthesis, erythrose-4P => pyridoxal-P (M00124)

## Functional classification
Enzymes > 1. Oxidoreductases > 1.1  Acting on the CH-OH group of donors > 1.1.1  With NAD+ or NADP+ as acceptor > 1.1.1.262  4-hydroxythreonine-4-phosphate dehydrogenase

## Genes in model organisms
Escherichia coli K-12 MG1655: pdxA
Pseudomonas aeruginosa PAO1: pdxA, PA2212

## Cross-references
COG: COG1995

## References
Sivaraman J et al. Crystal structure of Escherichia coli PdxA, an enzyme involved in the pyridoxal phosphate biosynthesis pathway. J Biol Chem 278:43682-90 (2003) doi:10.1074/jbc.M306344200
